CEP43 (Homo sapiens): relations recorded in Comparative Toxicogenomics Database

CEP43 is affected by 2-palmitoylglycerol [PMID 37199045]; FR900359 [PMID 37730182]; N-methyl-N'-nitro-N-nitrosoguanidine [PMID 12634122]; Resveratrol [PMID 23557933]; Rosiglitazone [PMID 17639046]; SU5402 [PMID 16103074]; acrylamide [PMID 32763439]; aflatoxin B1 [PMID 28458013]; atrazine [PMID 22378314]; benzo[a]pyrene [PMID 22228805, 26238291]; bisphenol A [PMID 29275510]; caffeine [PMID 35688186]; cisplatin [PMID 27392435]; copper(II) sulfate [PMID 19549813]; cyclosporin A [PMID 25562108]; dicrotophos [PMID 28302478]; hydrogen peroxide [PMID 20044591]; ivermectin [PMID 32959892]; methyl methanesulfonate [PMID 23649840, 26011545]; methylmercury chloride [PMID 28001369]; rotenone [PMID 29955902]; silicon dioxide [PMID 25895662]; sunitinib [PMID 31533062]; tert-butyl hydroperoxide [PMID 15336504]; valproic acid [PMID 21427059, 23179753, 25979313, 29154799].